JAG2 (jagged 2)
Signalling relations curated in SPIKE. Organism: Homo sapiens.

- Member of: Notch Ligands (family)
- Upstream: NOTCH1 inhibits (-) JAG2 by physical interaction [Hawkins 2004, PMID 15358736]
- Upstream: MYC activates (+) JAG2 by transcription regulation [Yustein 2010, PMID 20133585]
- Interacts with: NOTCH1 (IP) [PMID 11006133, 16713569]; NOTCH2 (IP) [PMID 10958687, 16713569]; NOTCH3 (IP) [PMID 11006133, 16713569]; DLL1 [PMID 16141228]; SPRY2 (IP) [PMID 16713569]; GFI1B (IP) [PMID 16713569]; ATP2C1 (IP) [PMID 16713569]; ATN1 (IP) [PMID 16713569]